Kinase: LYN (LYN proto-oncogene, Src family tyrosine kinase)
Organism: Homo sapiens
Source: PhosphoSitePlus kinase-substrate dataset
Notation: residue and position, then seven residues on each side, with modifiable residues in lower case

Substrates (44):
- ABL1 (ABL proto-oncogene 1, non-receptor tyrosine kinase): Y393 RLMtGDtytAHAGAk in PK_Tyr_Ser-Thr (in vitro); Y128 SLEKHSWyHGPVSRN in SH2 (in vitro); Y226 KRNKPtVyGVsPNyD (in vitro); Y115 QGWVPsNyItPVNSL (in vitro); Y215 GLITTLHyPAPKRNK (in vitro); Y70 PNLFVALyDFVAsGD in SH3_1 (in vitro); Y139 VSRNAAEyLLsSGIN in SH2 (in vitro); Y172 LRyEGRVyHyRINTA in SH2 (in vitro); Y185 TAsDGKLyVsSESRF in SH2 (in vitro)
- ACLY (ATP citrate lyase): Y682 sRtTDGVyEGVAIGG in Ligase_CoA (in vivo and in vitro); Y131 YATREGDyVLFHHEG (in vivo and in vitro); Y252 EAyPEEAyIADLDAk in Citrate_bind (in vivo and in vitro); Y659 yRPGsVAyVSRsGGM (in vivo and in vitro); Y384 VRrGGPNyQEGLrVM in Citrate_bind (in vivo and in vitro); Y227 KVDATADyICkVkWG (in vivo and in vitro)
- AKAP8 (A-kinase anchoring protein 8): Y53 TTGATySyGPASWEA (in vivo); Y154 RPsySyDyEFDLGSD (in vivo); Y539 IVkMLEkyLKGEDPF in AKAP95 (in vivo); Y146 CLPEHNPyRPsySyD (in vivo); Y170 NGsFGGQySECRDPA (in vivo); Y51 SVTTGATySyGPASW (in vivo); Y152 PyRPsySyDyEFDLG (in vivo); Y150 HNPyRPsySyDyEFD (in vivo); Y80 PAMHMASyGPEPCTD (in vivo); Y311 KRkQFQLyEEPDTkL (in vivo); Y436 TVEFLQEyIVNRNKK in AKAP95 (in vivo)
- BCR (BCR activator of RhoGEF and GTPase): Y177 ADAEKPFyVNVEFHH (in vitro)
- BTK (Bruton tyrosine kinase): Y223 LKKVVALyDyMPMNA in SH3_1 (in vivo); Y551 RYVLDDEytsSVGSk in PK_Tyr_Ser-Thr (in vivo)
- CASP8 (caspase 8): Y380 tDsEEQPyLEMDLSs in Peptidase_C14 (in vivo); Y448 TILTEVNyEVSNKDD in Peptidase_C14 (in vivo)
- CBL (Cbl proto-oncogene): Y371 TQEQyELyCEMGSTF (in vivo)
- CD19 (CD19 molecule): Y500 TSLGsQsyEDMRGIL (in vivo and in vitro); Y531 HEEDADsyENMDNPD (in vivo and in vitro)
- CDK4 (cyclin dependent kinase 4): Y17 AEIGVGAyGTVYkAR in Pkinase (in vitro)
- CDKN1B (cyclin dependent kinase inhibitor 1B): Y88 kGsLPEFyyRPPRPP (in vivo); Y88 kGsLPEFyyRPPRPP (in vitro, mouse kinase)
- CSF2RB (colony stimulating factor 2 receptor subunit beta): Y882 KALKQQDyLSLPPWE (in vitro); Y822 VLQQVGDyCFLPGLG (in vitro); Y466 ALRFCGIyGyRLRRk (in vitro); Y468 RFCGIyGyRLRRkWE (in vitro)
- CSNK2A1 (casein kinase 2 alpha 1): Y255 VLGTEDLyDyIDkYN in Pkinase (in vitro, rat kinase)
- DAPP1 (dual adaptor of phosphotyrosine and 3-phosphoinositides 1): Y139 kVEEPsIyEsVRVHT (in vitro)
- FCGR2A (Fc gamma receptor IIa): Y304 tDDDKNIyLTLPPND (in vitro); Y304 tDDDKNIyLTLPPND (in vivo, mouse kinase)
- FCGR2B (Fc gamma receptor IIb): Y292 GAENTITysLLMHPD (in vitro)
- FCGR2C (Fc gamma receptor IIc (gene/pseudogene)): Y310 tDDDKNIyLTLPPND (in vitro); Y310 tDDDKNIyLTLPPND (in vivo, mouse kinase)
- GCSAM (germinal center associated signaling and motility): Y106 sGNsAEEyyENVPCk in HGAL (in vitro); Y128 LGGTEtEySLLHMPS in HGAL (in vivo and in vitro); Y107 GNsAEEyyENVPCkA in HGAL (in vivo and in vitro); Y86 tysEELCytLINHRV in HGAL (in vitro); Y80 QDNVDQtysEELCyt in HGAL (in vitro)
- GLO1 (glyoxalase I): Y136 GIAVPDVysACkRFE in Glyoxalase (in vitro)
- HCLS1 (hematopoietic cell-specific Lyn substrate 1): Y222 MEAPttAykkTTPIE (in vitro, rat kinase); Y222 MEAPttAykkTTPIE (in vivo)
- IKBKB (inhibitor of nuclear factor kappa B kinase subunit beta): Y188 sFVGTLQyLAPELLE in Pkinase (in vivo); Y199 ELLEQQKyTVTVDYW in Pkinase (in vivo)
- IKBKG (inhibitor of nuclear factor kappa B kinase regulatory subunit gamma): Y374 PLPPAPAyLssPLAL (in vivo)
- IRF5 (interferon regulatory factor 5): Y335 QLQGQDLyAIRLCQC in IRF-3 (in vivo); Y313 PSDkQRFyTNQLLDV in IRF-3 (in vivo)
- LASP1 (LIM and SH3 protein 1): Y171 IPtsAPVyQQPQQQP (in vitro)
- LAT2 (linker for activation of T cells family member 2): Y95 EDPASSRyQNFSkGs in LAT2 (in vivo); Y119 DPIAMEyyNWGRFSk in LAT2 (in vivo); Y110 RHGsEEAyIDPIAME in LAT2 (in vivo); Y136 EDDDANsyENVLICK in LAT2 (in vivo); Y118 IDPIAMEyyNWGRFS in LAT2 (in vivo)
- LY96 (lymphocyte antigen 96): Y131 IKFSKGKyKCVVEAI in E1_DerP2_DerF2 (in vivo); Y22 FTEAQKQyWVCNSSD (in vivo)
- LYN (LYN proto-oncogene, Src family tyrosine kinase): Y508 ytAtEGQyQQQP___ (in vivo); Y397 RVIEDNEytAREGAk in PK_Tyr_Ser-Thr (in vivo)
- MCM7 (minichromosome maintenance complex component 7): Y600 WASkDAtyTSARtLL in MCM_lid (in vivo and in vitro)
- NMT1 (N-myristoyltransferase 1): Y180 YTLLNENyVEDDDNM in NMT (in vitro)
- PEAK1 (pseudopodium enriched atypical kinase 1): Y635 IVINPNAyDNLAIyK (in vivo)
- PPP1R8 (protein phosphatase 1 regulatory subunit 8): Y335 NEPKKKKyAKEAWPG (in vitro)
- PTEN (phosphatase and tensin homolog): Y240 RREDKFMyFEFPQPL in PTEN_C2 (in vitro)
- PTGS2 (prostaglandin-endoperoxide synthase 2): Y120 PPTYNADyGYKSWEA (in vitro)
- PTPN6 (protein tyrosine phosphatase non-receptor type 6): Y564 sKHkEDVyENLHTkN (in vivo); Y536 QkGQEsEyGNItyPP (in vivo and in vitro)
- RGS16 (regulator of G protein signaling 16): Y177 RFLkSPAyRDLAAQA in RGS (in vitro); Y168 TLMEKDSyPRFLkSP in RGS (in vitro)
- RMDN3 (regulator of microtubule dynamics 3): Y176 DAESEGGytTANAEs (in vivo)
- SLAMF1 (signaling lymphocytic activation molecule family member 1): Y327 ETNSITVyASVTLPE (in vivo and in vitro)
- SLC4A1 (solute carrier family 4 member 1 (Diego blood group)): Y21 ENLEQEEyEDPDIPE (in vitro); Y8 MEELQDDyEDMMEEN (in vitro); Y359 AKPDssFyKGLDLNG (in vivo and in vitro); Y904 EEEGRDEyDEVAMPV (in vivo and in vitro)
- SLCO1B1 (solute carrier organic anion transporter family member 1B1): Y645 VLyIILIyAMKKKYQ in TM (in vivo)
- SOCS1 (suppressor of cytokine signaling 1): Y80 LLDACGFyWGPLSVH in SH2 (in vitro)
- STAT5A (signal transducer and activator of transcription 5A): Y694 LAkAVDGyVkPQIkQ (in vitro, mouse kinase)
- SYK (spleen associated tyrosine kinase): Y323 sTVsFNPyEPELAPW (in vitro); Y348 LPMDtEVyEsPyADP (in vitro); Y526 LRADENyykAQtHGK in PK_Tyr_Ser-Thr (in vitro); Y352 tEVyEsPyADPEEIR (in vitro); Y525 ALRADENyykAQtHG in PK_Tyr_Ser-Thr (in vitro)
- TRIM28 (tripartite motif containing 28): Y517 PGsTtEDyNLIVIER (in vitro); Y449 PMEVQEGyGFGsGDD (in vitro); Y458 FGsGDDPyssAEPHV (in vitro)
- WAS (WASP actin nucleation promoting factor): Y291 AEtsKLIyDFIEDQG in PBD (in vitro)
- YY1 (YY1 transcription factor): Y8 MASGDTLyIATDGSE (in vivo); Y383 IHtGDrPyVCPFDGC in zf-C2H2 (in vivo and in vitro); Y254 sPPDySEyMTGkKLP (in vivo)
